# ACR4

Organism: Arabidopsis thaliana
Source: iPTMnet
Note: the organism is that of the substrates

Substrates (phosphorylation sites) (1):
- WOX5 (WUSCHEL related homeobox 5): S158 (RLIMS-P); S2 (RLIMS-P); S4 (RLIMS-P); S88 (RLIMS-P); PMID 25756623
